DCS complex (PTBP1, PTBP2, HNRPH1, HNRPF)

Organism: Homo sapiens

Subunits
Heterogeneous nuclear ribonucleoprotein F (HNRNPF, UniProt P52597). Component of the heterogeneous nuclear ribonucleoprotein (hnRNP) complexes which provide the substrate for the processing events that pre-mRNAs undergo before becoming functional, translatable mRNAs in the cytoplasm. Plays a role in the regulation of alternative splicing events. Binds G-rich sequences in pre-mRNAs and keeps target RNA in an unfolded state.
Heterogeneous nuclear ribonucleoprotein H (HNRNPH1, UniProt P31943). This protein is a component of the heterogeneous nuclear ribonucleoprotein (hnRNP) complexes which provide the substrate for the processing events that pre-mRNAs undergo before becoming functional, translatable mRNAs in the cytoplasm. Mediates pre-mRNA alternative splicing regulation. Inhibits, together with CUGBP1, insulin receptor (IR) pre-mRNA exon 11 inclusion in myoblast. Binds to the IR RNA. Binds poly(RG).
Polypyrimidine tract-binding protein 1 (PTBP1, UniProt P26599). Plays a role in pre-mRNA splicing and in the regulation of alternative splicing events. Activates exon skipping of its own pre-mRNA during muscle cell differentiation. Binds to the polypyrimidine tract of introns. May promote RNA looping when bound to two separate polypyrimidine tracts in the same pre-mRNA. May promote the binding of U2 snRNP to pre-mRNA. Cooperates with RAVER1 to modulate switching between mutually exclusive exons during maturation of the TPM1 pre-mRNA. Represses the splicing of MAPT/Tau exon 10.
Polypyrimidine tract-binding protein 2 (PTBP2, UniProt Q9UKA9). RNA-binding protein which binds to intronic polypyrimidine tracts and mediates negative regulation of exons splicing. May antagonize in a tissue-specific manner the ability of NOVA1 to activate exon selection. In addition to its function in pre-mRNA splicing, plays also a role in the regulation of translation. Isoform 5 has a reduced affinity for RNA.